eteplirsen
Homo sapiens, Comparative Toxicogenomics Database, MeSH C000611335

Eteplirsen affects the splicing of exon mutant form:
- DMD (PMID 32947786)
